Terpenoid biosynthesis in Streptomyces griseus subsp. griseus (strain JCM 4626 / CBS 651.72 / NBRC 13350 / KCC S-0626 / ISP 5235)

Class: Secondary metabolite biosynthesis

Member: (+)-caryolan-1-ol synthase, gene gcoA (SGR_2079), UniProt B1W019, EC 4.2.1.138, 4.2.3.89
  (2E,6E)-farnesyl diphosphate = (+)-(E)-beta-caryophyllene + diphosphate [RHEA:31815] PMID:21693706
  (+)-(E)-beta-caryophyllene + H2O = (+)-caryolan-1-ol [RHEA:31795] PMID:21693706
  Cofactors: Mg(2+), Mn(2+)
  Function: Sesquiterpene cyclase that first catalyzes the cyclization of farnesyl diphosphate (FPP) to the bicyclic sesquiterpene (+)-beta-caryophyllene intermediate, and then its conversion to (+)-caryolan-1-ol via a second cyclization and the addition of a water molecule.
